# pch1

Organism: Schizosaccharomyces pombe
Source: Gene Ontology annotations (PomBase)

Activated targets (1):
- cdk9 (SPBC32H8.10), P-TEFb-associated cyclin-dependent protein kinase Cdk9: target of cyclin-dependent protein serine/threonine kinase activator activity, experiment, PMID 12904290

Regulator gene: SPBC32F12.06, P-TEFB-associated cyclin T Pch1
